Curated chemical-gene interactions, Comparative Toxicogenomics Database
Organism: unclassified Anura

Effects on cell and tissue processes:
- the compound results in decreased monoatomic ion transport, in Skin (PMID 307059)

Compound: 2,4,6-triaminopyrimidine (MeSH C012070)
